# Dpm1, dolichyl-phosphate mannosyltransferase polypeptide 1, catalytic subunit (Rattus norvegicus)

Lipid-related gene in the LIPID MAPS Proteome Database (LMP013142). Gene ID 296394. UniProt D4A8N1.

Map Location: 3q42
KEGG pathways: Metabolic pathways; N-Glycan biosynthesis
Reactome pathways: Asparagine N-linked glycosylation; Biosynthesis of the N-glycan precursor (dolichol lipid-linked oligosaccharide, LLO) and transfer to a nascent protein; Metabolism of proteins; Post-translational modification: synthesis of GPI-anchored proteins; Post-translational protein modification; Synthesis of dolichyl-phosphate mannose; Synthesis of substrates in N-glycan biosythesis
GO function: alcohol binding (IDA); dolichyl-phosphate beta-D-mannosyltransferase activity (IDA); dolichyl-phosphate-mannose-protein mannosyltransferase activity (IEA); mannose binding (IDA)
GO process: dolichol metabolic process (IDA); GDP-mannose metabolic process (IDA); GPI anchor biosynthetic process (IEA)
GO component: dolichol-phosphate-mannose synthase complex (IEA); endoplasmic reticulum membrane (IEA); intracellular membrane-bounded organelle (IDA); nucleus (IEA)
Domains: Glycosyltransferase 2-like; Nucleotide-diphospho-sugar transferases